Automatic matches of the figure's words to Homo sapiens gene names (unchecked): APC, TAM, RGMB, HGF

Caption: Mechanism of PD-1 and PDL-1 pathway in tumor environment and the complex crosstalk between cancer, tumor, T-cell, APC and macrophage and tumor stroma. The image was modified and reproduced from []. ECM: extracellular matrix, HGF: Hepatocyte growth factor, Ag: antigen.
Paper: Multifunctional Nanoparticles for Cancer Immunotherapy: A Groundbreaking Approach for Reprogramming Malfunctioned Tumor Environment. Samaresh Sau, et al. J Control Release. ;274:24-34. PMC5847475, F2
Pathway figure: Mechanism of PD-1 and PDL-1 pathway in tumor environment and the complex crosstalk between cancer, tumor, T-cell, APC and macrophage and tumor stroma
